MNXR136210: isoheptadecanoyl-1-acylglycerol-3-phosphate O-acyltransferase

Reaction: fa11coa (MNXM5741) + 1-isoheptadecanoyl-sn-glycerol 3-phosphate (MNXM9620) = 1,2-diisoheptadecanoyl-sn-glycerol 3-phosphate (MNXM6580) + CoA (MNXM727276)
Not balanced or not checked.
Compounds:
- fa11coa (MNXM5741; seedM:cpd11432)
- 1-isoheptadecanoyl-sn-glycerol 3-phosphate (MNXM9620; seedM:cpd15671)
- 1,2-diisoheptadecanoyl-sn-glycerol 3-phosphate (MNXM6580; seedM:cpd15677)
- CoA (MNXM727276; chebi:57287), C21H32N7O16P3S, charge -4, SMILES CC(C)(COP(=O)([O-])OP(=O)([O-])OC[C@H]1O[C@@H](N2C=NC3=C2N=CN=C3N)[C@H](O)[C@@H]1OP(=O)([O-])[O-])[C@@H](O)C(=O)NCCC(=O)NCCS
EC numbers: 2.3.1.51 (1-acylglycerol-3-phosphate O-acyltransferase)

The same reaction in each source database:
- ModelSEED rxn10214 (isoheptadecanoyl-1-acylglycerol-3-phosphate O-acyltransferase): fa11coa + 1-isoheptadecanoyl-sn-glycerol 3-phosphate = CoA + H+ + 1,2-diisoheptadecanoyl-sn-glycerol 3-phosphate
